Malonyl-CoA biosynthesis in Synechococcus sp. (strain RCC307)

Class: Lipid metabolism

Sub-pathway: malonyl-CoA from acetyl-CoA
Step 1 of 1: Acetyl-coenzyme A carboxylase carboxyl transferase subunit beta, gene accD (SynRCC307_0993), UniProt A5GSN7, EC 2.1.3.15
  N(6)-carboxybiotinyl-L-lysyl-[protein] + acetyl-CoA = N(6)-biotinyl-L-lysyl-[protein] + malonyl-CoA [RHEA:54728]
  Cofactors: Zn(2+)
  Location: Cytoplasm
  Evidence for the pathway: by sequence model
